KLYLS as the sole source of tyrosine required for laccaic acid biosynthesis
An endosymbiotic origin of the crimson pigment from the lac insect. Sourajyoti Vaishally, et al. Proc Natl Acad Sci U S A. 2025 Jun 16;122(25). PMC12207437, F5

KLYLS as the sole source of tyrosine required for laccaic acid biosynthesis. (A) Free tyrosine concentration (relative proportion) was significantly higher in adult K. lacca females as compared with the phloem diet (Welch’s t test, BH-adjusted P-value = 0.040). (B) Genes encoding the complete pathway for tyrosine synthesis were present only in the KLYLS genome and not in the host or the Wolbachia genomes. Fungal and insect genes along with homologous prokaryotic gene names are provided inside each box. (C) Transcriptomic evidence from KLYLS showing expression of all enzymes required for tyrosine biogenesis. (D) Proposed pathway involving the role of KLYLS in polyketide backbone synthesis and tyrosine provisioning for laccaic acid biosynthesis. Possible routes of conjugation of tyrosine with the kermesic acid backbone and routes of formation of laccaic acids A, B, and E are represented by dashed arrows

Possible Homo sapiens genes, matched automatically to the figure's text: PAH
